6+UBC
Organism: Homo sapiens
Identifier: complex of P0CG48_P59634

Regulation collected from pathway and interaction resources:
1. ADRM1+PSMA1+PSMA2+PSMA3+PSMA4+PSMA5+PSMA6+PSMA7+PSMB1+PSMB2+PSMB3+PSMB4+PSMB5+PSMB6+PSMB7+PSMC1+PSMC2+PSMC3+PSMC4+PSMC5+PSMC6+PSMD1+PSMD11+PSMD12+PSMD13+PSMD14+PSMD2+PSMD3+PSMD4+PSMD6+PSMD7+PSMD8+SEM1 complex inhibits 6+UBC [SIGNOR; PMID 15571818]